MNXR130788: bile acid-CoA:amino acid N-acyltransferase

Reaction: deoxycholoyl-CoA + beta-alanine = Deoxycholoyl-3-aminopropanoic acid + CoA
Not balanced or not checked.
Compounds:
- deoxycholoyl-CoA (MNXM1104465; chebi:58810), C45H70N7O19P3S, charge -4, SMILES C[C@H](CCC(=O)SCCNC(=O)CCNC(=O)[C@H](O)C(C)(C)COP(=O)([O-])OP(=O)([O-])OC[C@H]1O[C@@H](N2C=NC3=C2N=CN=C3N)[C@H](O)[C@@H]1OP(=O)([O-])[O-])[C@H]1CC[C@H]2[C@@H]3CC[C@@H]4C[C@H](O)CC[C@]4(C)[C@H]3C[C@H](O)[C@]12C
- beta-alanine (MNXM144; chebi:57966), C3H7NO2, charge 0, SMILES [NH3+]CCC(=O)[O-]
- Deoxycholoyl-3-aminopropanoic acid (MNXM167621; sabiorkM:26976)
- CoA (MNXM727276; chebi:57287), C21H32N7O16P3S, charge -4, SMILES CC(C)(COP(=O)([O-])OP(=O)([O-])OC[C@H]1O[C@@H](N2C=NC3=C2N=CN=C3N)[C@H](O)[C@@H]1OP(=O)([O-])[O-])[C@@H](O)C(=O)NCCC(=O)NCCS
EC numbers: 2.3.1.65 (bile acid-CoA:amino acid N-acyltransferase)

The same reaction in each source database:
- SABIO-RK 11778: beta-Alanine + Deoxycholoyl-CoA = Coenzyme A + Deoxycholoyl-3-aminopropanoic acid
